small conductance mechanosensitive channel
KEGG ortholog K03442
Symbol: mscS

[Functional classification]
KEGG Orthology (KO) > Brite Hierarchies > Protein families: signaling and cellular processes > Transporters
Transporters > Other transporters > Pores ion channels

[Genes in model organisms]
Escherichia coli K-12 MG1655: mscS
Pseudomonas aeruginosa PAO1: PA4394, PA4925
Synechocystis sp. PCC 6803: slr0639

[Cross-references]
COG: COG0668
GO: 0008381
TC: 1.A.23.2

[References]
Pivetti CD et al. Two families of mechanosensitive channel proteins. Microbiol Mol Biol Rev 67:66-85, table of contents (2003) PMID:12626684
Levina N et al. Protection of Escherichia coli cells against extreme turgor by activation of MscS and MscL mechanosensitive channels: identification of genes required for MscS activity. EMBO J 18:1730-7 (1999) PMID:10202137
